Organism: Homo sapiens

Complexes listed under this subunit:
[this subunit] x2 [PDB; PDB:3vs5, PDB:2c0t, PDB:3vs0, PDB:5zj6, PDB:4lue, PDB:2c0o, PDB:3vs6, PDB:1bu1]

Subunit: HCK